Dichlorodiphenyl Dichloroethylene (part 1 of 3)
Rattus norvegicus, Comparative Toxicogenomics Database, MeSH D003633

Dichlorodiphenyl Dichloroethylene results in increased expression of mRNA:
- Ca2, Fgfr4, Gipc1, Glyat, Hspb1, Mmrn1, Msmb, Mt2, Or10al27, Or13p4, Or9s23b, Sh2d4a (PMID 15885261)
- Cyp2b1, Cyp3a23-3a1, Nr1i2, Nr1i3 (PMID 12869653)
- Bak1, Bax, Cycs (PMID 21281706)
- Capn1, Casp12, Casp9 (PMID 21384494)
- Casp4, Casp8ap2, Tnf (PMID 24576310)
- Apaf1, Gpx4 (PMID 25410718)
- Casp3, Casp8 (PMID 19644561)
- Cdh2, Fshr (PMID 23501609)
- H19, Meg3 (PMID 30153481)
- Thra, Thrb (PMID 21512963)
- Agt (PMID 30415545)
- Clu (PMID 9007049)
- Fas (PMID 20025943)
- Faslg (PMID 16921742)
- Jun (PMID 18481421)
- Mafa (PMID 35563431)
- Shbg (PMID 16380112)
- Ucp2 (PMID 31022254)

Dichlorodiphenyl Dichloroethylene results in decreased expression of mRNA:
- Adm, Ampd3, Cd38, Klk1c8, Ldlr, Scd (PMID 15885261)
- Ebp, Hbg1, Idi1, Msmo1, Rdx, Star (PMID 16498641)
- Dnmt1, Dnmt3a (PMID 30153481)
- H19, Igf2 (PMID 28867213)
- Bcl2l2 (PMID 21384494)
- Cyp19a1 (PMID 12035542)
- Inhbb (PMID 16519141)
- Nr3c2 (PMID 30415545)
- Tf (PMID 16380112)

Dichlorodiphenyl Dichloroethylene affects the expression of mRNA:
- Bcl2l11, Bik, Card10, Card6, Cd40lg, Hrk, Ripk2, Tnfrsf10b, Tnfrsf11b, Tnfrsf1b (PMID 24576310)

Dichlorodiphenyl Dichloroethylene results in increased expression of protein:
- Gpx1, Sod1, Sod2, Ucp2 (PMID 31022254)
- Cyp2b1, Cyp3a23-3a1 (PMID 12869653)
- Fas (PMID 20025943)
- Faslg (PMID 19644561)
- Tnf (PMID 24576310)

Dichlorodiphenyl Dichloroethylene results in decreased expression of protein:
- Cdh2, Fshr, Vim (PMID 23501609)
- Casp8 (PMID 20025943)
- Gpx4 (PMID 25410718)
- Ttr (PMID 21512963)

Dichlorodiphenyl Dichloroethylene results in increased activity of protein:
- Casp8, Casp9 (PMID 24576310)
- Esr1 (PMID 17174995)
- Esr2 (PMID 9860891)
- Mapk1 (PMID 12523960)

Dichlorodiphenyl Dichloroethylene results in decreased methylation of gene:
- H19 (PMID 28867213)
- Igf2 (PMID 25187598)
- Meg3 (PMID 30153481)

Dichlorodiphenyl Dichloroethylene results in increased expression of:
- Cyp1a1, Cyp2b1 (PMID 21512963)

Dichlorodiphenyl Dichloroethylene results in increased secretion of protein:
- Il1b (PMID 28572628)
- Prl (PMID 17174995)

Dichlorodiphenyl Dichloroethylene results in increased phosphorylation of protein:
- Mapk1 (PMID 12523960)
- Mapk3 (PMID 15531431)

Dichlorodiphenyl Dichloroethylene binds to protein:
- Ar (PMID 10448550)

Dichlorodiphenyl Dichloroethylene affects the expression of protein:
- Casp3 (PMID 24576310)

Dichlorodiphenyl Dichloroethylene affects the localization of protein:
- Rela (PMID 19644561)

Interactions in context:
- [Dietary Fats co-treated with Dichlorodiphenyl Dichloroethylene] results in increased expression of ACE2 mRNA (PMID 30415545)
- [Dibutyl Phthalate co-treated with Diethylhexyl Phthalate co-treated with vinclozolin co-treated with prochloraz co-treated with procymidone co-treated with Linuron co-treated with epoxiconazole co-treated with Dichlorodiphenyl Dichloroethylene] results in decreased expression of ACTN1 mRNA (PMID 25607892)
- [Dichlorodiphenyl Dichloroethylene co-treated with Dietary Fats] results in increased expression of AGT mRNA (PMID 30415545)
- [Dichlorodiphenyl Dichloroethylene co-treated with Dietary Fats] affects the expression of AGTR1B mRNA (PMID 30415545)
- Dichlorodiphenyl Dichloroethylene binds to and results in decreased activity of AR protein (PMID 7791873)
- Dichlorodiphenyl Dichloroethylene inhibits the reaction [Androgens binds to AR protein] (PMID 7791873)
- [Dietary Fats co-treated with Dichlorodiphenyl Dichloroethylene] results in decreased expression of ASS1 mRNA (PMID 30415545)
- [Plasticizers co-treated with Fungicides, Industrial co-treated with Linuron co-treated with enzacamene co-treated with octylmethoxycinnamate co-treated with Dichlorodiphenyl Dichloroethylene co-treated with butylparaben co-treated with Acetaminophen] results in decreased expression of AVP mRNA (PMID 34383603)
- [Dibutyl Phthalate co-treated with Diethylhexyl Phthalate co-treated with vinclozolin co-treated with prochloraz co-treated with procymidone co-treated with Linuron co-treated with epoxiconazole co-treated with Dichlorodiphenyl Dichloroethylene] results in decreased expression of BACE1 mRNA (PMID 25607892)
- [Dibutyl Phthalate co-treated with Diethylhexyl Phthalate co-treated with vinclozolin co-treated with prochloraz co-treated with procymidone co-treated with Linuron co-treated with epoxiconazole co-treated with Dichlorodiphenyl Dichloroethylene] results in increased expression of BACE2 mRNA (PMID 25607892)
- Dactinomycin inhibits the reaction [Dichlorodiphenyl Dichloroethylene results in increased expression of BAK1 mRNA] (PMID 21281706)
- Dactinomycin inhibits the reaction [Dichlorodiphenyl Dichloroethylene results in increased expression of BAX mRNA] (PMID 21281706)
- [Dibutyl Phthalate co-treated with Diethylhexyl Phthalate co-treated with vinclozolin co-treated with prochloraz co-treated with procymidone co-treated with Linuron co-treated with epoxiconazole co-treated with Dichlorodiphenyl Dichloroethylene] results in decreased expression of BDNF mRNA (PMID 25607892)
- [Dibutyl Phthalate co-treated with Diethylhexyl Phthalate co-treated with vinclozolin co-treated with prochloraz co-treated with procymidone co-treated with Linuron co-treated with epoxiconazole co-treated with Dichlorodiphenyl Dichloroethylene] results in increased expression of BSN mRNA (PMID 25607892)
- [Dibutyl Phthalate co-treated with Diethylhexyl Phthalate co-treated with vinclozolin co-treated with prochloraz co-treated with procymidone co-treated with Linuron co-treated with epoxiconazole co-treated with Dichlorodiphenyl Dichloroethylene] results in increased expression of CACNA1A mRNA (PMID 25607892)
- [Dibutyl Phthalate co-treated with Diethylhexyl Phthalate co-treated with vinclozolin co-treated with prochloraz co-treated with procymidone co-treated with Linuron co-treated with epoxiconazole co-treated with Dichlorodiphenyl Dichloroethylene] results in increased expression of CACNA1B mRNA (PMID 25607892)
- [Dibutyl Phthalate co-treated with Diethylhexyl Phthalate co-treated with vinclozolin co-treated with prochloraz co-treated with procymidone co-treated with Linuron co-treated with epoxiconazole co-treated with Dichlorodiphenyl Dichloroethylene] results in increased expression of CACNA1C mRNA (PMID 25607892)
- [Dibutyl Phthalate co-treated with Diethylhexyl Phthalate co-treated with vinclozolin co-treated with prochloraz co-treated with procymidone co-treated with Linuron co-treated with epoxiconazole co-treated with Dichlorodiphenyl Dichloroethylene] results in increased expression of CACNA1D mRNA (PMID 25607892)
- [Dibutyl Phthalate co-treated with Diethylhexyl Phthalate co-treated with vinclozolin co-treated with prochloraz co-treated with procymidone co-treated with Linuron co-treated with epoxiconazole co-treated with Dichlorodiphenyl Dichloroethylene] results in increased expression of CACNA1G mRNA (PMID 25607892)
- [Dibutyl Phthalate co-treated with Diethylhexyl Phthalate co-treated with vinclozolin co-treated with prochloraz co-treated with procymidone co-treated with Linuron co-treated with epoxiconazole co-treated with Dichlorodiphenyl Dichloroethylene] results in decreased expression of CACNA1I mRNA (PMID 25607892)
- [Dibutyl Phthalate co-treated with Diethylhexyl Phthalate co-treated with vinclozolin co-treated with prochloraz co-treated with procymidone co-treated with Linuron co-treated with epoxiconazole co-treated with Dichlorodiphenyl Dichloroethylene] affects the expression of CACNA2D3 mRNA (PMID 25607892)
- [Dibutyl Phthalate co-treated with Diethylhexyl Phthalate co-treated with vinclozolin co-treated with prochloraz co-treated with procymidone co-treated with Linuron co-treated with epoxiconazole co-treated with Dichlorodiphenyl Dichloroethylene] results in increased expression of CACNB1 mRNA (PMID 25607892)
- [Dibutyl Phthalate co-treated with Diethylhexyl Phthalate co-treated with vinclozolin co-treated with prochloraz co-treated with procymidone co-treated with Linuron co-treated with epoxiconazole co-treated with Dichlorodiphenyl Dichloroethylene] results in increased expression of CACNB3 mRNA (PMID 25607892)
- [Dibutyl Phthalate co-treated with Diethylhexyl Phthalate co-treated with vinclozolin co-treated with prochloraz co-treated with procymidone co-treated with Linuron co-treated with epoxiconazole co-treated with Dichlorodiphenyl Dichloroethylene] results in decreased expression of CACNG2 mRNA (PMID 25607892)
- [Dibutyl Phthalate co-treated with Diethylhexyl Phthalate co-treated with vinclozolin co-treated with prochloraz co-treated with procymidone co-treated with Linuron co-treated with epoxiconazole co-treated with Dichlorodiphenyl Dichloroethylene] results in decreased expression of CACNG6 mRNA (PMID 25607892)
- [Dibutyl Phthalate co-treated with Diethylhexyl Phthalate co-treated with vinclozolin co-treated with prochloraz co-treated with procymidone co-treated with Linuron co-treated with epoxiconazole co-treated with Dichlorodiphenyl Dichloroethylene] results in increased expression of CACNG7 mRNA (PMID 25607892)
- [Dibutyl Phthalate co-treated with Diethylhexyl Phthalate co-treated with vinclozolin co-treated with prochloraz co-treated with procymidone co-treated with Linuron co-treated with epoxiconazole co-treated with Dichlorodiphenyl Dichloroethylene] results in decreased expression of CADM1 mRNA (PMID 25607892)
- Dichlorodiphenyl Dichloroethylene inhibits the reaction [Dietary Fats results in increased expression of CALB2 mRNA] (PMID 28572628)
- [Dibutyl Phthalate co-treated with Diethylhexyl Phthalate co-treated with vinclozolin co-treated with prochloraz co-treated with procymidone co-treated with Linuron co-treated with epoxiconazole co-treated with Dichlorodiphenyl Dichloroethylene] results in increased expression of CAMK2B mRNA (PMID 25607892)
- [Dibutyl Phthalate co-treated with Diethylhexyl Phthalate co-treated with vinclozolin co-treated with prochloraz co-treated with procymidone co-treated with Linuron co-treated with epoxiconazole co-treated with Dichlorodiphenyl Dichloroethylene] affects the expression of CAMK2G mRNA (PMID 25607892)
- [Plasticizers co-treated with Fungicides, Industrial co-treated with Linuron co-treated with enzacamene co-treated with octylmethoxycinnamate co-treated with Dichlorodiphenyl Dichloroethylene co-treated with butylparaben co-treated with Acetaminophen] results in increased expression of CARTPT mRNA (PMID 34383603)
- [Polychlorinated Biphenyls co-treated with Dichlorodiphenyl Dichloroethylene co-treated with Dichlorodiphenyldichloroethane co-treated with DDT co-treated with Chlordan co-treated with nonachlor] inhibits the reaction [Fish Oils results in increased expression of CAT mRNA] (PMID 28659405)
- [Dibutyl Phthalate co-treated with Diethylhexyl Phthalate co-treated with vinclozolin co-treated with prochloraz co-treated with procymidone co-treated with Linuron co-treated with epoxiconazole co-treated with Dichlorodiphenyl Dichloroethylene] results in decreased expression of CD44 mRNA (PMID 25607892)
- [Dibutyl Phthalate co-treated with Diethylhexyl Phthalate co-treated with vinclozolin co-treated with prochloraz co-treated with procymidone co-treated with Linuron co-treated with epoxiconazole co-treated with Dichlorodiphenyl Dichloroethylene] results in increased expression of CD81 mRNA (PMID 25607892)
- [Dibutyl Phthalate co-treated with Diethylhexyl Phthalate co-treated with vinclozolin co-treated with prochloraz co-treated with procymidone co-treated with Linuron co-treated with epoxiconazole co-treated with Dichlorodiphenyl Dichloroethylene] results in increased expression of CHGA mRNA (PMID 25607892)
- Dichlorodiphenyl Dichloroethylene inhibits the reaction [Dietary Fats results in increased expression of CHRM2 mRNA] (PMID 28572628)
- Dichlorodiphenyl Dichloroethylene inhibits the reaction [Dietary Fats results in increased expression of CHRNA3 mRNA] (PMID 28572628)
- [Dietary Fats co-treated with Dichlorodiphenyl Dichloroethylene] results in decreased expression of CRABP1 mRNA (PMID 30415545)
- [Plasticizers co-treated with Fungicides, Industrial co-treated with Linuron co-treated with enzacamene co-treated with octylmethoxycinnamate co-treated with Dichlorodiphenyl Dichloroethylene co-treated with butylparaben co-treated with Acetaminophen] affects the expression of CRH mRNA (PMID 34383603)
- Dactinomycin inhibits the reaction [Dichlorodiphenyl Dichloroethylene results in increased expression of CYCS mRNA] (PMID 21281706)
- [Pesticides co-treated with Dichlorodiphenyl Dichloroethylene co-treated with Phthalic Acids] results in decreased expression of CYP11A1 mRNA (PMID 34000504)
- [Pesticides co-treated with Dichlorodiphenyl Dichloroethylene co-treated with Phthalic Acids] results in decreased expression of CYP11B1 mRNA (PMID 34000504)
- [Pesticides co-treated with Dichlorodiphenyl Dichloroethylene co-treated with Phthalic Acids] results in decreased expression of CYP11B2 mRNA (PMID 34000504)
- [Pesticides co-treated with Dichlorodiphenyl Dichloroethylene co-treated with Phthalic Acids] results in decreased expression of CYP17A1 mRNA (PMID 34000504)
- [Dibutyl Phthalate co-treated with Diethylhexyl Phthalate co-treated with vinclozolin co-treated with prochloraz co-treated with procymidone co-treated with Linuron co-treated with epoxiconazole co-treated with Dichlorodiphenyl Dichloroethylene] results in decreased expression of CYP19A1 mRNA (PMID 25607892)
- [2,4,5,2',4',5'-hexachlorobiphenyl co-treated with Dichlorodiphenyl Dichloroethylene] results in increased expression of CYP1A1 mRNA (PMID 24878560)
- [Polychlorinated Biphenyls co-treated with DDT co-treated with Dichlorodiphenyl Dichloroethylene] results in increased expression of CYP1A1 mRNA (PMID 16036770)
- [2,4,5,2',4',5'-hexachlorobiphenyl co-treated with Dichlorodiphenyl Dichloroethylene] results in increased expression of CYP3A23-3A1 mRNA (PMID 24878560)
- [Dibutyl Phthalate co-treated with Diethylhexyl Phthalate co-treated with vinclozolin co-treated with prochloraz co-treated with procymidone co-treated with Linuron co-treated with epoxiconazole co-treated with Dichlorodiphenyl Dichloroethylene] results in decreased expression of DCC mRNA (PMID 25607892)
- [Pesticides co-treated with Dichlorodiphenyl Dichloroethylene co-treated with Phthalic Acids] results in decreased expression of DHCR7 mRNA (PMID 34000504)
- [2,4,5,2',4',5'-hexachlorobiphenyl co-treated with Dichlorodiphenyl Dichloroethylene] results in decreased expression of DIO2 mRNA (PMID 24878560)
- [Dibutyl Phthalate co-treated with Diethylhexyl Phthalate co-treated with vinclozolin co-treated with prochloraz co-treated with procymidone co-treated with Linuron co-treated with epoxiconazole co-treated with Dichlorodiphenyl Dichloroethylene] results in decreased expression of DLG1 mRNA (PMID 25607892)
- [Dibutyl Phthalate co-treated with Diethylhexyl Phthalate co-treated with vinclozolin co-treated with prochloraz co-treated with procymidone co-treated with Linuron co-treated with epoxiconazole co-treated with Dichlorodiphenyl Dichloroethylene] affects the expression of DLG4 mRNA (PMID 25607892)
- [Dibutyl Phthalate co-treated with Diethylhexyl Phthalate co-treated with vinclozolin co-treated with prochloraz co-treated with procymidone co-treated with Linuron co-treated with epoxiconazole co-treated with Dichlorodiphenyl Dichloroethylene] results in increased expression of DLG4 mRNA (PMID 25607892)
- [Dibutyl Phthalate co-treated with Diethylhexyl Phthalate co-treated with vinclozolin co-treated with prochloraz co-treated with procymidone co-treated with Linuron co-treated with epoxiconazole co-treated with Dichlorodiphenyl Dichloroethylene] results in increased expression of DLGAP3 mRNA (PMID 25607892)
- [Dibutyl Phthalate co-treated with Diethylhexyl Phthalate co-treated with vinclozolin co-treated with prochloraz co-treated with procymidone co-treated with Linuron co-treated with epoxiconazole co-treated with Dichlorodiphenyl Dichloroethylene] results in increased expression of DLGAP4 mRNA (PMID 25607892)
- [Plasticizers co-treated with Fungicides, Industrial co-treated with Linuron co-treated with enzacamene co-treated with octylmethoxycinnamate co-treated with Dichlorodiphenyl Dichloroethylene co-treated with butylparaben co-treated with Acetaminophen] results in decreased expression of DNM1 mRNA (PMID 34383603)
- [Dibutyl Phthalate co-treated with Diethylhexyl Phthalate co-treated with vinclozolin co-treated with prochloraz co-treated with procymidone co-treated with Linuron co-treated with epoxiconazole co-treated with Dichlorodiphenyl Dichloroethylene] results in increased expression of DOC2A mRNA (PMID 25607892)
- [Dibutyl Phthalate co-treated with Diethylhexyl Phthalate co-treated with vinclozolin co-treated with prochloraz co-treated with procymidone co-treated with Linuron co-treated with epoxiconazole co-treated with Dichlorodiphenyl Dichloroethylene] results in decreased expression of DPP10 mRNA (PMID 25607892)
- [Dichlorodiphenyl Dichloroethylene co-treated with Dietary Fats] results in increased expression of DPP4 mRNA (PMID 28572628)
- [Dibutyl Phthalate co-treated with Diethylhexyl Phthalate co-treated with vinclozolin co-treated with prochloraz co-treated with procymidone co-treated with Linuron co-treated with epoxiconazole co-treated with Dichlorodiphenyl Dichloroethylene] results in increased expression of DPP6 mRNA (PMID 25607892)
- [Dibutyl Phthalate co-treated with Diethylhexyl Phthalate co-treated with vinclozolin co-treated with prochloraz co-treated with procymidone co-treated with Linuron co-treated with epoxiconazole co-treated with Dichlorodiphenyl Dichloroethylene] results in decreased expression of DPYD mRNA (PMID 25607892)
- [Dibutyl Phthalate co-treated with Diethylhexyl Phthalate co-treated with vinclozolin co-treated with prochloraz co-treated with procymidone co-treated with Linuron co-treated with epoxiconazole co-treated with Dichlorodiphenyl Dichloroethylene] results in decreased expression of EGF mRNA (PMID 25607892)
- [Dibutyl Phthalate co-treated with Diethylhexyl Phthalate co-treated with vinclozolin co-treated with prochloraz co-treated with procymidone co-treated with Linuron co-treated with epoxiconazole co-treated with Dichlorodiphenyl Dichloroethylene] results in decreased expression of EGFR mRNA (PMID 25607892)
- [Dibutyl Phthalate co-treated with Diethylhexyl Phthalate co-treated with vinclozolin co-treated with prochloraz co-treated with procymidone co-treated with Linuron co-treated with epoxiconazole co-treated with Dichlorodiphenyl Dichloroethylene] results in increased expression of ERBB2 mRNA (PMID 25607892)
- [Dibutyl Phthalate co-treated with Diethylhexyl Phthalate co-treated with vinclozolin co-treated with prochloraz co-treated with procymidone co-treated with Linuron co-treated with epoxiconazole co-treated with Dichlorodiphenyl Dichloroethylene] results in decreased expression of ERBB3 mRNA (PMID 25607892)
- [Dibutyl Phthalate co-treated with Diethylhexyl Phthalate co-treated with vinclozolin co-treated with prochloraz co-treated with procymidone co-treated with Linuron co-treated with epoxiconazole co-treated with Dichlorodiphenyl Dichloroethylene] results in decreased expression of ERBB4 mRNA (PMID 25607892)
- [Dibutyl Phthalate co-treated with Diethylhexyl Phthalate co-treated with vinclozolin co-treated with prochloraz co-treated with procymidone co-treated with Linuron co-treated with epoxiconazole co-treated with Dichlorodiphenyl Dichloroethylene] results in increased expression of ERBB4 mRNA (PMID 25607892)
- [o,p'-DDT co-treated with Dichlorodiphenyl Dichloroethylene co-treated with Methoxychlor co-treated with Endosulfan co-treated with DDT] results in increased activity of ESR1 protein (PMID 9860891)
- [Plasticizers co-treated with Fungicides, Industrial co-treated with Linuron co-treated with enzacamene co-treated with octylmethoxycinnamate co-treated with Dichlorodiphenyl Dichloroethylene co-treated with butylparaben co-treated with Acetaminophen] results in decreased expression of ESR1 mRNA (PMID 34383603)
- [o,p'-DDT co-treated with Dichlorodiphenyl Dichloroethylene co-treated with Methoxychlor co-treated with Endosulfan co-treated with DDT] results in increased activity of ESR2 protein (PMID 9860891)
- Acetylcysteine inhibits the reaction [Dichlorodiphenyl Dichloroethylene results in increased expression of FASLG mRNA] (PMID 19644561)
- Acetylcysteine inhibits the reaction [Dichlorodiphenyl Dichloroethylene results in increased expression of FASLG protein] (PMID 19644561)
- [Dibutyl Phthalate co-treated with Diethylhexyl Phthalate co-treated with vinclozolin co-treated with prochloraz co-treated with procymidone co-treated with Linuron co-treated with epoxiconazole co-treated with Dichlorodiphenyl Dichloroethylene] results in increased expression of FMR1 mRNA (PMID 25607892)
- [Dibutyl Phthalate co-treated with Diethylhexyl Phthalate co-treated with vinclozolin co-treated with prochloraz co-treated with procymidone co-treated with Linuron co-treated with epoxiconazole co-treated with Dichlorodiphenyl Dichloroethylene] results in increased expression of FYN mRNA (PMID 25607892)
- [Dibutyl Phthalate co-treated with Diethylhexyl Phthalate co-treated with vinclozolin co-treated with prochloraz co-treated with procymidone co-treated with Linuron co-treated with epoxiconazole co-treated with Dichlorodiphenyl Dichloroethylene] results in decreased expression of GABRA4 mRNA (PMID 25607892)
- [Dibutyl Phthalate co-treated with Diethylhexyl Phthalate co-treated with vinclozolin co-treated with prochloraz co-treated with procymidone co-treated with Linuron co-treated with epoxiconazole co-treated with Dichlorodiphenyl Dichloroethylene] results in decreased expression of GABRB1 mRNA (PMID 25607892)
- Dichlorodiphenyl Dichloroethylene inhibits the reaction [Dietary Fats results in increased expression of GAL mRNA] (PMID 28572628)
